Automatic matches of the figure's words to Homo sapiens gene names (unchecked): OTP, AGT, ACD, DAP, PSC, MIA, ACE

Caption: A metabolic pathway map in the plasma comparing common bottlenose dolphins (n = 3, blue columns) and beagle dogs (n = 3, red columns). Asterisks indicate significant differences in the peak areas of each plasma metabolite between animals (*p < 0.05, **p < 0.01, ***p < 0.001, Welch’s t-test).
Paper: Plasma metabolomic analysis in mature female common bottlenose dolphins: profiling the characteristics of metabolites after overnight fasting by comparison with data in beagle dogs. Miwa Suzuki, et al. Sci Rep. 2018;8:12030. PMC6089887, F3
Pathway figure: Metabolic pathway map in the plasma comparing common bottlenose dolphins (n = 3, blue columns) and beagle dogs (n = 3, red columns)
